LINC00596 (Homo sapiens): relations recorded in Comparative Toxicogenomics Database

LINC00596 is affected by (+)-catechin [PMID 24763279]; propofol [PMID 35238236].